m6A methylases that participate in ferroptosis
Mechanisms of N6-methyladenosine modification in tumor development and potential therapeutic strategies (Review). Xi Pu, et al. Int J Oncol. 2023 Jun;62(6). PMC10198710, F3

m6A methylases that participate in ferroptosis. Ferroptosis is a form of cell death characterized by an accumulation of Fe2+ ions and lipid peroxide overload. The mechanism of ferroptosis is as follows: i) Iron ions are inputted into the cells, converted into divalent iron and accumulate in large amounts, promoting the occurrence of lipid peroxidation through the Fenton reaction; ii) the systemXc-system (SLC3A2+SLC7A11) is presented: The SystemXc−-GSH-GPX4 axis, wherein GPX4 inhibits lipid peroxidation; iii) SLC38A1+SLC1A5: Glutamine enters the cell through glutamine transporters to generate glutamate, which enters the mitochondria and participates in the TCA cycle to generate mitochondrial ROS, thereby promoting ferroptosis. m6A-associated enzymes can participate in the ferroptotic pathway of tumors, thereby regulating tumor progression. METTL3 inhibits ferroptosis by enhancing the stability of SLC7A11 mRNA through YTHDF1 and IGF2BP2, respectively. METTL14, FTO, YTHDF2 and YTHDC2 inhibit SLC7A11, thereby inducing ferroptosis. YTHDC2 can also increase the sensitivity of tumor cells to ferroptosis by inhibiting SLC3A2. Finally, ALKBH5 induces ferroptosis by mediating the m6A-TIAM1-Nrf2/HO-1 signaling pathway, thereby hindering tumor progression. SLC3A2, solute carrier family 3 member 2; METTL3/4, methyltransferase-like 3/4; FTO, fat mass and obesity-associated protein; ALKBH5, α-ketoglutarate-dependent dioxygenase homolog 5; IGF2BP1/2/3, IGF2 binding protein 1/2/3; YTHDF1/2/3, YTH domain family protein 1/2/3; GSH, glutathione; GPX4, GSH peroxidase 4; ROS, reactive oxygen species; m6A, N6-methyladenosine; TIAM1, TIAM Rac1 associated GEF 1; Nrf2, nuclear factor erythroid 2-related factor 2; HO-1, heme oxygenase 1; NFE2L2, NFE2 like bZIP transcription factor 2; TCA, tricarboxylic acid; TF, transferrin; TFRC, TF receptor

Candidate Homo sapiens genes, from OCR of the figure and alias matching: METTL3, YTHDF1, IGF2BP2, YTHDF2, FTO, METTL14, YTHDC2, TF, SLC7A11, SLC3A2, SLC38A1, SLC1A5, TFRC, GPX4, TIAM1, ALKBH5
